Butanoate metabolism in Ralstonia pickettii (Burkholderia pickettii)

Class: Lipid metabolism

Member: D-(-)-3-hydroxybutyrate oligomer hydrolase, UniProt O05690, EC 3.1.1.22
  (3R)-hydroxybutanoate dimer + H2O = 2 (R)-3-hydroxybutanoate + H(+) [RHEA:10172]
  Regulation: Inhibited by diisopropylfluorophosphate (DFP).
  Location: Secreted
  Evidence for the pathway: by sequence model
Member: D-(-)-3-hydroxybutyrate oligomer hydrolase, UniProt Q9X6X9, EC 3.1.1.22
  (3R)-hydroxybutanoate dimer + H2O = 2 (R)-3-hydroxybutanoate + H(+) [RHEA:10172]
  Location: Secreted
  Function: Participates in the degradation of poly-3-hydroxybutyrate (PHB). It works downstream of poly(3-hydroxybutyrate) depolymerase, hydrolyzing D(-)-3-hydroxybutyrate oligomers of various length (3HB-oligomers) into 3HB-monomers.
  Evidence for the pathway: by sequence model
